Operon: ybiYW
Species: Escherichia coli K-12 MG1655
Database: RegulonDB 14.5
Location: 860174-863511, reverse strand
Promoter sequences: the transcription start is the capital letter

Genes in order:
1. ybiY (b0824): putative pyruvate formate-lyase activating enzyme YbiY
2. ybiW (b0823): putative pyruvate formate lyase

Transcription units:
- ybiY, ybiW. Weak evidence.
